MNXR183016: reaction in the MetaNetX namespace

Reaction: UDP-N-acetyl-alpha-D-galactosamine + (Gal)2(GalNAc)2(GlcA)3(Xyl)1 = UDP + (Gal)2(GalNAc)3(GlcA)3(Xyl)1(Ser)1
Not balanced or not checked.
Compounds:
- UDP-N-acetyl-alpha-D-galactosamine (MNXM1100890; chebi:67138), C17H25N3O17P2, charge -2, SMILES CC(=O)N[C@H]1[C@@H](OP(=O)([O-])OP(=O)([O-])OC[C@H]2O[C@@H](N3C=CC(=O)NC3=O)[C@H](O)[C@@H]2O)O[C@H](CO)[C@H](O)[C@@H]1O
- (Gal)2(GalNAc)2(GlcA)3(Xyl)1 (MNXM174007; seedM:cpd21624)
- UDP (MNXM1102128; chebi:58223), C9H11N2O12P2, charge -3, SMILES O=C1C=CN([C@@H]2O[C@H](COP(=O)([O-])OP(=O)([O-])[O-])[C@@H](O)[C@H]2O)C(=O)N1
- (Gal)2(GalNAc)3(GlcA)3(Xyl)1(Ser)1 (MNXM174008; seedM:cpd21612)

The same reaction in each source database:
- ModelSEED rxn39543: UDP-N-acetyl-D-galactosamine + (Gal)2(GalNAc)2(GlcA)3(Xyl)1 = UDP + (Gal)2(GalNAc)3(GlcA)3(Xyl)1(Ser)1
